Eppk1 (MGI:MGI:2386306)
Organism: Mus musculus
Type: Gene Ontology causal activity model

Other statements:
- Eppk1 (located in cytoplasm) [PMID 12791695]